Pathway figure: H2S‐Releasing Versatile Montmorillonite Nanoformulation Trilogically Renovates the Gut Microenvironment for Inflammatory Bowel Disease Modulation
Paper: H2S‐Releasing Versatile Montmorillonite Nanoformulation Trilogically Renovates the Gut Microenvironment for Inflammatory Bowel Disease Modulation. Ting Jin, et al. Adv Sci (Weinh). 2024 Apr;11(14):2308092. PMC11005690, S1
Text mining of the figure suggests these Homo sapiens genes: PDSS1, ADRA1D, GPR162, EPHB2, MAPK1, MAPK3, RELA, SYT1, GORASP1, WNK1, STAT3, CRK, MAPK14, AIMP2, GRAP2, AHSA1, POLDIP2, MAPK11, MAPK12, MAPK13, HMOX1, MAPK8, MAPK9, MAPK10, SETD2, NOS2, ISYNA1, IL4, IL10, CD163, FOS, FOSB, JUN, JUNB, JUND

Caption: Illustration of DPs@MMT construction and its mechanisms in IBD treatment. a1) Antioxidant by activating the Nrf2/HO‐1 pathway, a2) Anti‐inflammatory by activating the PI3K/AKT pathway and inhibiting several key pathways including p38/ERK MAPK, p65 NF‐κB, JAK‐STAT3, and HIF‐1‐induced glycolysis, b) Mucosal barrier repair by protecting IECs from oxidative apoptosis, promoting IECs proliferation via the RAS/MAPK/AP‐1 pathway, and increasing TJPs expression; c) Modulate the gut microbiota by eliminating pathogens and increasing the richness and diversity of the gut microbiome.
